A compound

## Properties
- Formula: C36H40N2O6
- Exact mass: 596.2886
- Mol weight: 596.71

## Reactions
- (S)-N-Methylcoclaurine + (R)-N-Methylcoclaurine + [Reduced NADPH---hemoprotein reductase] + Oxygen <=> this compound + [Oxidized NADPH---hemoprotein reductase] + 2 H2O (R04694, EC 1.14.19.66)

## Pathways
- Isoquinoline alkaloid biosynthesis (map00950)
- Biosynthesis of secondary metabolites (map01110)

## Classification
- Phytochemical compounds > Alkaloids > Alkaloids derived from tyrosine > Isoquinoline alkaloids

Name of this compound: Berbamunine
KEGG compound C05177
Also called: (1S)-1,2,3,4-Tetrahydro-1-[[4-[2-hydroxy-5-[[(1R)-1,2,3,4-tetrahydro-7-hydroxy-6-methoxy-2-methyl-1-isoquinolinyl]methyl]phenoxy]phenyl]methyl]-6-methoxy-2-methyl-7-isoquinolinol

## Cross-references
- CAS: 485-18-7
- PubChem: 7588
- KNApSAcK: C00025262 C00027522
- NIKKAJI: J2.403.084I
